PGAM2 (phosphoglycerate mutase 2 (muscle))
Signalling relations curated in SPIKE. Organism: Homo sapiens.

- Interacts with: VCL (IP) [PMID 16189514]